Relations of Homo sapiens MCF2L-AS1 in Comparative Toxicogenomics Database, through Pathway Commons

MCF2L-AS1 is affected by acrylamide [PMID 32763439]; butanal [PMID 26079696]; dicrotophos [PMID 28302478]; methylisothiazolinone [PMID 31629900]; propanal [PMID 26079696]; silicon dioxide [PMID 25895662]; sodium arsenite [PMID 29301061]; valproic acid [PMID 29154799].